Formate hydrogenlyase-H/Hydrogenase-4 complex
Organism: Escherichia coli K-12
Complex Portal accession: CPX-6028
Also called: Hyd-4 complex; Hydrogenase 4 complex; Formate hydrogenlyase-H complex; Formate dehydrogenase-H complex; [NiFe] hydrogenase 4 complex; FDH-H complex; FHL complex

Role in the mixed-acid fermentation that takes place under anaerobic conditions, ultimately producing molecular hydrogen.

Properties: hyfC and hyfD appear to be membrane embedded with the remaining 5 components forming a soluble core.

Gene Ontology: anaerobic respiration (GO:0009061); NAD+ binding (GO:0070403); anaerobic electron transport chain (GO:0019645); glucose catabolic process (GO:0006007); formate dehydrogenase (NAD+) activity (GO:0008863); formate oxidation (GO:0015944); formate dehydrogenase complex (GO:0009326); membrane (GO:0016020)

Components:
- tetra-mu3-sulfido-tetrairon (CHEBI:49883)
- Mo(=O)-bis(molybdopterin guanine dinucleotide)(4-) (CHEBI:60539)
- fdhF (Formate dehydrogenase H, UniProt P07658)
- hyfE (Hydrogenase-4 component E, UniProt P0AEW1)
- hyfB (Hydrogenase-4 component B, UniProt P23482)
- hyfG (Hydrogenase-4 component G, UniProt P77329)
- hyfD (Hydrogenase-4 component D, UniProt P77416)
- hyfF (Hydrogenase-4 component F, UniProt P77437)
- hyfC (Hydrogenase-4 component C, UniProt P77858)

EC: 1.17.1.9
Rhea reactions: RHEA:15985
Evidence: biological system reconstruction evidence based on inference from background scientific knowledge used in manual assertion (ECO:0005547)
References: PMID 22771922